Automatic matches of the figure's words to Homo sapiens gene names (unchecked): FADD, BID, BAX

Caption: TRAIL‐mediated apoptosis pathway. Adapted from Ref. [131] with permission under a Creative Commons Attribution Licence (CC‐BY) copyright the authors [2023]
Paper: The Role of Iron Chelation Therapy in Colorectal Cancer: A Systematic Review on Its Mechanisms and Therapeutic Potential. Gihani Vidanapathirana, et al. Cancer Med. 2025 Jul;14(13). PMC12224056, F4
Pathway figure: TRAIL‐mediated apoptosis pathway
